Bekanamycin (cpd00615) in ModelSEED biochemistry

formula C18H42N5O10, charge 5, mass 488.0; SMILES [NH3+]C[C@H]1O[C@H](O[C@H]2[C@H](O)[C@@H](O[C@H]3O[C@H](CO)[C@@H](O)[C@H]([NH3+])[C@H]3O)[C@H]([NH3+])C[C@@H]2[NH3+])[C@H]([NH3+])[C@@H](O)[C@@H]1O; InChIKey SKKLOUVUUNMCJE-FQSMHNGLSA-S

Synonyms: (1R,2S,3S,4R,6S)-4,6-diammmonio-3-(3-ammonio-3-deoxy-alpha-D-glucopyranosyloxy)-2-hydroxycyclohexyl 2,6-diammmonio-2,6-dideoxy-alpha-D-glucopyranoside; Kanamycin B; Nebramycin factor 5; kanamycin B; kanamycin-B; nebramycin factor 5

KEGG C00825; MetaCyc CPD-4822; ChEBI 58549

Formed in:
- H2O [inside] + ATP [inside] + Bekanamycin [inside] => ADP [inside] + Phosphate [inside] + H+ [inside] + Bekanamycin [outside] (rxn18851, EC 3.6.3.44)
- Neamine + UDP-kanosamine <=> UDP + H+ + Bekanamycin (rxn23420, EC 2.4.1.-)
Consumed in:
- Acetyl-CoA + Bekanamycin <=> CoA + H+ + N6'-Acetylkanamycin-B (rxn01379, EC 2.3.1.82)
- Carbamoylphosphate + Bekanamycin => Phosphate + Nebramycin factor 4 (rxn23436, EC 2.1.3.-)
- O2 + 2-Oxoglutarate + Bekanamycin => CO2 + NH3 + Succinate + 2'-Dehydrokanamycin A (rxn40146, EC 1.14.11.37)
- H2O + ATP + Carbamoylphosphate + Bekanamycin => Phosphate + PPi + AMP + H+ + Nebramycin factor 4 (rxn42643)
- Bekanamycin + O-Carbamoyladenylate => AMP + H+ + Nebramycin factor 4 (rxn44458)
- GTP + Bekanamycin <=> GDP + H+ + kanamycin B 2''-phosphate (rxn46913)